Adenosine-5'-(N-ethylcarboxamide)
Mus musculus, Comparative Toxicogenomics Database, MeSH D019830

Adenosine-5'-(N-ethylcarboxamide) results in increased secretion of protein:
- Sftpb, Sftpc (PMID 14565945)

Interactions in context:
- ADORA2B protein affects the susceptibility to Adenosine-5'-(N-ethylcarboxamide) (PMID 16920807)
- EPHX2 gene mutant form results in increased susceptibility to Adenosine-5'-(N-ethylcarboxamide) (PMID 23152114)
- Adenosine-5'-(N-ethylcarboxamide) inhibits the reaction [Cyclosporine results in decreased expression of VEGFA mRNA] (PMID 26311998)
- Adenosine-5'-(N-ethylcarboxamide) inhibits the reaction [Cyclosporine results in decreased expression of VEGFA protein] (PMID 26311998)
- N-(4-cyanophenyl)-2-(4-(2,3,6,7-tetrahydro-2,6-dioxo-1,3-dipropyl-1H-purin-8-yl)-phenoxy)acetamide inhibits the reaction [Adenosine-5'-(N-ethylcarboxamide) inhibits the reaction [Cyclosporine results in decreased expression of VEGFA mRNA]] (PMID 26311998)
- N-(4-cyanophenyl)-2-(4-(2,3,6,7-tetrahydro-2,6-dioxo-1,3-dipropyl-1H-purin-8-yl)-phenoxy)acetamide inhibits the reaction [Adenosine-5'-(N-ethylcarboxamide) inhibits the reaction [Cyclosporine results in decreased expression of VEGFA protein]] (PMID 26311998)

Effects on cell and tissue processes:
- Adenosine-5'-(N-ethylcarboxamide) results in increased heart contraction, in Heart (PMID 26654777)
- 5-amino-7-(2-phenylethyl)-2-(2-furyl)pyrazolo(4,3-e)-1,2,4-triazolo(1,5-c)pyrimidine inhibits the reaction [Adenosine-5'-(N-ethylcarboxamide) results in increased negative regulation of vasoconstriction], in Aorta (PMID 23152114)
- Adenosine-5'-(N-ethylcarboxamide) results in increased negative regulation of vasoconstriction, in Aorta (PMID 23152114)
- EPHX2 gene mutant form promotes the reaction [Adenosine-5'-(N-ethylcarboxamide) results in increased negative regulation of vasoconstriction], in Aorta (PMID 23152114)
- ZM 241385 inhibits the reaction [Adenosine-5'-(N-ethylcarboxamide) results in increased negative regulation of vasoconstriction], in Aorta (PMID 23152114)
- Adenosine-5'-(N-ethylcarboxamide) affects regulation of heart rate, in Heart (PMID 26654777)
- Streptozocin affects the reaction [Adenosine-5'-(N-ethylcarboxamide) affects regulation of heart rate], in Heart (PMID 26654777)
